Reaction: glutathione:poly(4-glutamyl-cysteinyl)glycine 4-glutamylcysteinyltransferase
KEGG reaction R03956

## Equation
Glutathione + [Glu(-Cys)]n-Gly <=> Glycine + [Glu(-Cys)]n+1-Gly

## Compounds
- Glycine (C00037, C2H5NO2)
- Glutathione (C00051, C10H17N3O6S)
- [Glu(-Cys)]n-Gly (C02471, C2H5NO2(C8H12N2O4S)n)
- [Glu(-Cys)]n+1-Gly (C02755, C10H17N3O6S(C8H12N2O4S)n)

## Substrate-product pairs
- [Glu(-Cys)]n-Gly / [Glu(-Cys)]n+1-Gly (RC00064)
- Glycine / Glutathione (RC00096)

## Enzymes
- glutathione gamma-glutamylcysteinyltransferase (EC 2.3.2.15)

## Cross-references
- RHEA: 17920
